# Eseridine (INN)
KEGG drug D07914

## Properties
* Formula: C15H21N3O3
* Exact mass: 291.1583
* Mol weight: 291.35

## Efficacy
* Parasympathomimetic, Acetylcholinesterase inhibitor

## Comment
* Same as: C09176

## Cross-references
* CAS: 25573-43-7
* PubChem: 96024610
* ChEBI: 4855
* LigandBox: D07914
* J-GLOBAL: J17.216B
